A lipid-related gene of Rattus norvegicus (LIPID MAPS Proteome Database).

KEGG pathways: Metabolic pathways; N-Glycan biosynthesis; N-glycan precursor biosynthesis
Reactome pathways: Asparagine N-linked glycosylation; Biosynthesis of the N-glycan precursor (dolichol lipid-linked oligosaccharide, LLO) and transfer to a nascent protein; Metabolism of proteins; Post-translational protein modification
GO function: transferase activity, transferring glycosyl groups (IEA)
GO process: dolichol-linked oligosaccharide biosynthetic process (IEA); protein N-linked glycosylation (IEA)
GO component: membrane (IEA)
Domains: GPI mannosyltransferase

The entry described above is Alg12, asparagine-linked glycosylation 12, alpha-1,6-mannosyltransferase (Rattus norvegicus).